MNXR200728: reaction in the MetaNetX namespace

Reaction: alpha,omega-dicarboxylic acid (MNXM735804) [side 1] = alpha,omega-dicarboxylic acid (MNXM735804) [side 2]
Mass and charge balanced. Transport between compartments.
Compounds:
- alpha,omega-dicarboxylic acid (MNXM735804; chebi:28383), C3H4O4, charge 0, SMILES O=C(O)CC(=O)O

The same reaction in each source database:
- MetaCyc TRANS-RXN0-609: a dicarboxylate [inside] <=> a dicarboxylate [outside]
